15-hydroxyicosatetraenoate dehydrogenase
Rhea reaction RHEA:23260

Enzyme classification: EC 1.1.1.232, 15-hydroxyicosatetraenoate dehydrogenase
Equation: (15S)-hydroxy-(5Z,8Z,11Z,13E)-eicosatetraenoate + NAD(+) = 15-oxo-(5Z,8Z,11Z,13E)-eicosatetraenoate + NADH + H(+)
Participants:
- (15S)-hydroxy-(5Z,8Z,11Z,13E)-eicosatetraenoate [15(S)-HETE(1−)]: CHEBI:57409; formula C20H31O3, charge -1; SMILES CCCCC[C@H](O)/C=C/C=C\C/C=C\C/C=C\CCCC(=O)[O-]
- NAD(+) [NAD(1−)]: CHEBI:57540; formula C21H26N7O14P2, charge -1; SMILES NC(=O)c1ccc[n+]([C@@H]2O[C@H](COP(=O)([O-])OP(=O)([O-])OC[C@H]3O[C@@H](n4cnc5c(N)ncnc54)[C@H](O)[C@@H]3O)[C@@H](O)[C@H]2O)c1
- 15-oxo-(5Z,8Z,11Z,13E)-eicosatetraenoate [15-oxo-ETE(1−)]: CHEBI:57410; formula C20H29O3, charge -1; SMILES CCCCCC(=O)/C=C/C=C\C/C=C\C/C=C\CCCC(=O)[O-]
- NADH [NADH(2−)]: CHEBI:57945; formula C21H27N7O14P2, charge -2; SMILES NC(=O)C1=CN([C@@H]2O[C@H](COP(=O)([O-])OP(=O)([O-])OC[C@H]3O[C@@H](n4cnc5c(N)ncnc54)[C@H](O)[C@@H]3O)[C@@H](O)[C@H]2O)C=CC1
- H(+) [hydron]: CHEBI:15378; formula H, charge 1; SMILES [H+]
Reaction SMILES (left to right): CCCCC[C@H](O)/C=C/C=C\C/C=C\C/C=C\CCCC(=O)[O-].NC(=O)C1=CC=C[N+]([C@@H]2O[C@H](COP(=O)([O-])OP(=O)([O-])OC[C@H]3O[C@@H](N4C=NC5=C4N=CN=C5N)[C@H](O)[C@@H]3O)[C@@H](O)[C@H]2O)=C1>>CCCCCC(=O)/C=C/C=C\C/C=C\C/C=C\CCCC(=O)[O-].NC(=O)C1=CN([C@@H]2O[C@H](COP(=O)([O-])OP(=O)([O-])OC[C@H]3O[C@@H](N4C=NC5=C4N=CN=C5N)[C@H](O)[C@@H]3O)[C@@H](O)[C@H]2O)C=CC1.[H+]
Status: approved, chemically balanced.
Cross-references: MetaCyc 1.1.1.232-RXN; KEGG R04517

Enzymes curated in Swiss-Prot (6 proteins, 6 organisms):
- Homo sapiens (Human): HPGD, 15-hydroxyprostaglandin dehydrogenase [NAD(+)] (P15428; physiological direction left-to-right; experimental; PMID:21916491)
- Bos taurus (Bovine): HPGD, 15-hydroxyprostaglandin dehydrogenase [NAD(+)] (Q3T0C2; physiological direction left-to-right; by similarity)
- Cavia porcellus (Guinea pig): HPGD, 15-hydroxyprostaglandin dehydrogenase [NAD(+)] (P70684; physiological direction left-to-right; by similarity)
- Macaca fascicularis (Crab-eating macaque) (Cynomolgus monkey): HPGD, 15-hydroxyprostaglandin dehydrogenase [NAD(+)] (Q8MJY8; physiological direction left-to-right; by similarity)
- Mus musculus (Mouse): Hpgd, 15-hydroxyprostaglandin dehydrogenase [NAD(+)] (Q8VCC1; physiological direction left-to-right; by similarity)
- Rattus norvegicus (Rat): Hpgd, 15-hydroxyprostaglandin dehydrogenase [NAD(+)] (O08699; physiological direction left-to-right; by similarity)

Literature: PMID:21916491, PMID:19535459
